C1c-C5a:N1b+*-*+O5a:C1a+C6a-C1a+C6a
KEGG reaction class RC00581 (atom-type changes at the reaction centre, the different atoms and the matched atoms)

## Substrate-product pairs
- Pyruvate / Tauropine
- Pyruvate / beta-Alanopine
- Pyruvate / N-Methyl-L-alanine
- Pyruvate / Alanopine
- Pyruvate / N-(Carboxymethyl)-D-alanine
- Pyruvate / D-Lysopine
- Pyruvate / Octopine
- Pyruvate / N5-(L-1-Carboxyethyl)-L-ornithine
- Pyruvate / (2S)-2-{[1-(R)-Carboxyethyl]amino}pentanoate

## Reactions
- N-(Carboxymethyl)-D-alanine + NAD+ + H2O <=> Glycine + Pyruvate + NADH + H+ (R00368)
- Alanopine + NAD+ + H2O <=> L-Alanine + Pyruvate + NADH + H+ (R00398)
- D-Lysopine + NADP+ + H2O <=> L-Lysine + Pyruvate + NADPH + H+ (R00452)
- Octopine + NAD+ + H2O <=> L-Arginine + Pyruvate + NADH + H+ (R00562)
- N5-(L-1-Carboxyethyl)-L-ornithine + NADP+ + H2O <=> L-Ornithine + Pyruvate + NADPH + H+ (R00666)
- beta-Alanopine + NAD+ + H2O <=> beta-Alanine + Pyruvate + NADH + H+ (R00906)
- N-Methyl-L-alanine + H2O + NADP+ <=> Pyruvate + Methylamine + NADPH + H+ (R01584)
- Tauropine + NAD+ + H2O <=> Taurine + Pyruvate + NADH + H+ (R01683)
- (2S)-2-{[1-(R)-Carboxyethyl]amino}pentanoate + NAD+ + H2O <=> L-Norvaline + Pyruvate + NADH + H+ (R03732)

## Orthologs
- D-octopine dehydrogenase [EC:1.5.1.11] (K23233)
